Enzyme class EC 4.8.-.-: Lyases > Nitrogen-oxygen lyases

Members:

- EC 4.8.1.-: Hydro-lyases
